MNXR119983: reaction in the MetaNetX namespace

Reaction: 2 H(+) + NADPH + L-1-piperideine-6-carboxylate = NADP(+) + L-pipecolate
Mass and charge balanced.
Compounds:
- H(+) (MNXM1; mnx:PROTON), H, charge 1, SMILES [H+]
- NADPH (MNXM738702; chebi:57783), C21H26N7O17P3, charge -4, SMILES NC(=O)C1=CN([C@@H]2O[C@H](COP(=O)([O-])OP(=O)([O-])OC[C@H]3O[C@@H](N4C=NC5=C4N=CN=C5N)[C@H](OP(=O)([O-])[O-])[C@@H]3O)[C@@H](O)[C@H]2O)C=CC1
- L-1-piperideine-6-carboxylate (MNXM748; chebi:58769), C6H8NO2, charge -1, SMILES O=C([O-])[C@@H]1CCCC=N1
- NADP(+) (MNXM5; chebi:58349), C21H25N7O17P3, charge -3, SMILES NC(=O)C1=CC=C[N+]([C@@H]2O[C@H](COP(=O)([O-])OP(=O)([O-])OC[C@H]3O[C@@H](N4C=NC5=C4N=CN=C5N)[C@H](OP(=O)([O-])[O-])[C@@H]3O)[C@@H](O)[C@H]2O)=C1
- L-pipecolate (MNXM684; chebi:61185), C6H11NO2, charge 0, SMILES O=C([O-])[C@@H]1CCCC[NH2+]1
EC numbers: 1.5.1

The same reaction in each source database:
- MetaCyc RXN-16267: L-pipecolate + NADP+ <= 1-piperideine 6-carboxylate + NADPH + 2 H+
- ModelSEED rxn45861: NADP + L-Pipecolate = NADPH + 2 H+ + delta1-Piperideine-6-L-carboxylate
